Diabetes mellitus induced regulation of osteoclast
Biomolecular basis of the role of diabetes mellitus in osteoporosis and bone fractures. Bipradas Roy. World J Diabetes. 2013 Aug 15;4(4):101-113. PMC3746082, Figure 3

Diabetes mellitus induced regulation of osteoclast. During normal physiology several osteoblastogenic modulators including RANKL, M-CSF, monocyte chemoattractant protein (MCP), and immunoglobulin G (IgG) binds with their receptors expressed on osteoclast and activates different signal transduction pathway to transcribe the particular gene. Binding of RANKL with RANK triggers several possible pathways to induce the corresponding element. It may induce transcription factor NF-κB through TRAF or IkB kinase (IKK) mediated pathway as well as induces nuclear factor of activated T cells (NFAT) through reactive oxygen species (ROS)- phospholipase Cγ (PLCγ) mediated pathway. RANK also may induce AP-1 through triggering the kinase enzymes. Macrophage colony stimulating factor (M-CSF) activates transcription factors peroxisome proliferator activated receptor γ (PPARγ) and hypoxia inducible factor 1 α (HIF1α) through PI3K-AKT mediated pathway. MCP activates AP-1 signaling through RAS-MAPK mediated pathway which requires the assistance of JAK. IgG also signals through the Fc receptor γ chain (FcγR) to activate NFAT via the induction of PLCγ as well as activates AP-1 through the kinase enzyme systems and both of the pathways require the activation of SYK. \During the state of DM, it induces the upregulation of osteoclastogenic factors stated above and thereby induce the differentiation and activity of osteoclast. In addition to the above factors, DM also induces the synthesis of some proinflammatory cytokines which also favor the bone resorption by osteoclast. interleukin 6 (IL-6) exerts its effect through JAK-STAT mediated pathway although MCP activated JAK may contribute to the activation of STAT to some extent. TNF also activates NF-κB and AP-1 through IKK and Kinase system respectively. CCR2: CC chemokine receptor 2; mTOR: Mammalian target of rapamycin; OPG: Osteoprotegerin; ERK: Extracellular signal regulated kinase; JNK: JUN N terminal kinase; TRAP: Tartrate resistant acid phosphatase; CSK: Cathepsin K; MMP: Matrix metalloproteinase; CA2: Carbonic anhydrase 2; GC: Glucocorticoid.

Automatic matches of the figure's words to Homo sapiens gene names (unchecked): TNF, CCR2, IL6R, SRC, SYK, MTOR, TRAF6, 100187907, GC
